RHEA:59604: spermidine + O2 + H2O = N-(4-aminobutyl)-3-aminopropanal + H2O2 + NH4(+)

Participants:
- spermidine [spermidine(3+)]: CHEBI:57834; formula C7H22N3, charge 3; SMILES [NH3+]CCCC[NH2+]CCC[NH3+]
- O2 [dioxygen]: CHEBI:15379; formula O2, charge 0; SMILES O=O
- H2O [water]: CHEBI:15377; formula H2O, charge 0; SMILES O
- N-(4-aminobutyl)-3-aminopropanal [(4-ammoniobutyl)(3-oxopropyl)azanium]: CHEBI:183796; formula C7H18N2O, charge 2; SMILES [NH3+]CCCC[NH2+]CCC=O
- H2O2 [hydrogen peroxide]: CHEBI:16240; formula H2O2, charge 0; SMILES OO
- NH4(+) [ammonium]: CHEBI:28938; formula H4N, charge 1; SMILES [NH4+]
Reaction SMILES (left to right): [NH3+]CCCC[NH2+]CCC[NH3+].O=O.[H]O[H]>>[NH3+]CCCC[NH2+]CCC=O.[H]OO[H].[H][N+]([H])([H])[H]
Status: approved, chemically balanced.
Gene Ontology function: GO:0008131 primary methylamine oxidase activity
Specific form of: a primary methyl amine + O2 + H2O = an aldehyde + H2O2 + NH4(+) (RHEA:16153)

Literature: PMID:2071588, PMID:14209948, PMID:15592759
